Pathway figure: The sweet-taste receptor structure
Paper: Conserved Residues Control the T1R3-Specific Allosteric Signaling Pathway of the Mammalian Sweet-Taste Receptor. Jean-Baptiste Chéron, et al. Chem Senses. 2019 May;44(5):303-310. PMC6538948, F1
Possible Homo sapiens genes, matched automatically to the figure's text: TAS1R3, TLR2, TTN, CRX, AKT1S1

Caption: Schematic of the sweet-taste receptor structure. VFD, CRD, TMD. This figure is reproduced in color in the online version of the issue.
